A drug group

## Class
  Cardiovascular agent
  DG01456  Adrenergic receptor agonist
  DG01450  alpha-Adrenergic receptor agonist

The drug group described above: alpha2-Adrenergic receptor agonist
KEGG drug group DG01449

## Members
  Dexmedetomidine
  D00514  Dexmedetomidine (USAN/INN)
  D01205  Dexmedetomidine hydrochloride (JAN/USP)  <JP/US>
  Lofexidine
  D08141  Lofexidine (INN)
  D04765  Lofexidine hydrochloride (USAN)  <US>
  Methyldopa (levorotatory)
  D08205  Methyldopa (INN)
  D00405  Methyldopa (USP); Methyldopa hydrate (JP18)  <JP/US>
  Clonidine
  D00281  Clonidine (JAN/USP/INN)  <US>
  D00604  Clonidine hydrochloride (JP18/USP)  <JP/US>
  Guanfacine
  D08031  Guanfacine (INN)
  D00606  Guanfacine hydrochloride (JAN/USP)  <JP/US>
  Brimonidine
  D07540  Brimonidine (INN)
  D02076  Brimonidine tartrate (JAN/USAN)  <JP/US>
  Tizanidine
  D08611  Tizanidine (INN)
  D00776  Tizanidine hydrochloride (JP18/USP)  <JP/US>
  Apraclonidine
  D07461  Apraclonidine (INN)
  D01008  Apraclonidine hydrochloride (JAN/USP)  <JP/US>
  Detomidine
  D07795  Detomidine (INN)
  D03702  Detomidine hydrochloride (USAN)
  Medetomidine
  D08165  Medetomidine (INN)
  D04883  Medetomidine hydrochloride (USAN)
  Xylazine
  D08683  Xylazine (USP/INN)
  D06344  Xylazine hydrochloride (USP)
  D02388  Levonordefrin (USP); Corbadrine (INN)
  D08487  Romifidine (INN)
